MNXR102800: Phosphatidylinositol 4-phosphate phospholipase C (C18:1,C18:1)

Reaction: 1D-myo-inositol 1,4-bisphosphate (MNXM1103941) + Diacylglycerol (homo sapiens, C18:1, C18:1) (MNXM145896) = 1-Phosphatidyl-1D-myo-inositol 4-phosphate (homo sapiens, C18:1, C18:1) (MNXM146436) + H2O (WATER)
Not balanced or not checked.
Compounds:
- 1D-myo-inositol 1,4-bisphosphate (MNXM1103941; chebi:58282), C6H10O12P2, charge -4, SMILES O=P([O-])([O-])O[C@H]1[C@H](O)[C@@H](O)[C@H](OP(=O)([O-])[O-])[C@@H](O)[C@H]1O
- Diacylglycerol (homo sapiens, C18:1, C18:1) (MNXM145896; biggM:dag_hs_18_1_18_1)
- 1-Phosphatidyl-1D-myo-inositol 4-phosphate (homo sapiens, C18:1, C18:1) (MNXM146436; biggM:pail4p_hs_18_1_18_1)
- H2O (WATER; mnx:WATER), H2O, charge 0, SMILES [H]O[H]

The same reaction in each source database:
- BiGG PI4PLC_18_1_18_1 (Phosphatidylinositol 4-phosphate phospholipase C (C18:1,C18:1)): H+ + 1D-myo-Inositol 1,4-bisphosphate + Diacylglycerol (homo sapiens, C18:1, C18:1) = H2O H2O + 1-Phosphatidyl-1D-myo-inositol 4-phosphate (homo sapiens, C18:1, C18:1)
